Olfr555 (MGI:MGI:3030389)
Organism: Mus musculus
Type: Gene Ontology causal activity model

Annotated activities:
- Or51h1 acts causally upstream of or within G protein-coupled receptor signaling pathway [sequence alignment: PMID 14611657]
- Or51h1 acts causally upstream of or within sensory perception of smell [sequence alignment: PMID 14611657]
- Or51h1 has olfactory receptor activity [sequence alignment: PMID 14611657]
Other statements:
- Or51h1 (located in membrane) [sequence alignment: PMID 14611657]